Olfr661 (MGI:MGI:3030495)
Organism: Mus musculus
Type: Gene Ontology causal activity model

Annotated activities:
- Or56b2 acts causally upstream of or within sensory perception of smell [sequence alignment: PMID 14611657]
- Or56b2 acts causally upstream of or within G protein-coupled receptor signaling pathway [sequence alignment: PMID 14611657]
- Or56b2 has olfactory receptor activity [sequence alignment: PMID 14611657]
Other statements:
- Or56b2 (located in membrane) [sequence alignment: PMID 14611657]